Compound: L-Lysyl-tRNA
KEGG compound C01931
Also called: L-Lysyl-tRNA(Lys)

Properties:
* Formula: C16H29N2O11PR2(C5H8O6PR)n

Reactions:
* ATP + L-Lysine + tRNA(Lys) <=> AMP + Diphosphate + L-Lysyl-tRNA (R03658, EC 6.1.1.6)
* L-Lysyl-tRNA + Phosphatidylglycerol <=> tRNA(Lys) + 3-O-L-Lysyl-1-O-phosphatidylglycerol (R03771, EC 2.3.2.3)

Pathways:
* Aminoacyl-tRNA biosynthesis (map00970)

Comment:
* Generic compound in reaction hierarchy

Cross-references:
* PubChem: 5037
